Parathion
Cavia, Comparative Toxicogenomics Database, MeSH D010278

Parathion results in increased expression of mRNA:
- IL1B, TNF (PMID 23377347)

Parathion results in increased secretion of protein:
- TNF (PMID 23377347)
